Pak5 (MGI:MGI:1920334)
Organism: Mus musculus
Type: Gene Ontology causal activity model

Annotated activities:
- Pak5 acts causally upstream of or within locomotory behavior [PMID 23593460]
- Pak5 acts causally upstream of or within memory [PMID 18675265]
- Pak5 acts causally upstream of or within learning [PMID 18675265]
- Pak5 acts causally upstream of or within negative regulation of extrinsic apoptotic signaling pathway [PMID 12897128]
- Pak5 has protein serine/threonine kinase activity [PMID 12897128]
Other statements:
- Pak5 (located in mitochondrion) [PMID 18614015]